MNXR178748: TRANS-RXNAVI-26433.ce.brachyexp.CPD-3783_CPD-3783

Reaction: gamma-cyclodextrin (MNXM737988) [side 1] = gamma-cyclodextrin (MNXM737988) [side 2]
Mass and charge balanced. Transport between compartments.
Compounds:
- gamma-cyclodextrin (MNXM737988; chebi:495056), C48H80O40, charge 0, SMILES OC[C@H]1O[C@@H]2O[C@H]3[C@H](O)[C@@H](O)[C@@H](O[C@H]4[C@H](O)[C@@H](O)[C@@H](O[C@H]5[C@H](O)[C@@H](O)[C@@H](O[C@H]6[C@H](O)[C@@H](O)[C@@H](O[C@H]7[C@H](O)[C@@H](O)[C@@H](O[C@H]8[C@H](O)[C@@H](O)[C@@H](O[C@H]9[C@H](O)[C@@H](O)[C@@H](O[C@H]1[C@H](O)[C@H]2O)O[C@@H]9CO)O[C@@H]8CO)O[C@@H]7CO)O[C@@H]6CO)O[C@@H]5CO)O[C@@H]4CO)O[C@@H]3CO

The same reaction in each source database:
- ModelSEED rxn29416 (TRANS-RXNAVI-26433.ce.brachyexp.CPD-3783_CPD-3783): cyclooctaamylose [outside] = cyclooctaamylose [inside]
